Pathway figure: Enzymatic synthesis of glycoproteins carrying eukaryotic N-glycans by coupling engineered C
Paper: Chemoenzymatic Methods for the Synthesis of Glycoproteins. Chao Li, et al. Chem Rev. 2018 Sep 12;118(17):8359-8413. PMC6238085, F11

Caption: Enzymatic synthesis of glycoproteins carrying eukaryotic N-glycans by coupling engineered C. jejuni PglB N-glycosylation pathway in E. coli with in vitro enzymatic glycan-remodeling.
